Diminished protective oxidative stress response leads to NLRP3 inflammasome activity, increased
Key event relationship 2413, AOP-Wiki
Upstream event: Diminished protective oxidative stress response
Downstream event: NLRP3 inflammasome activity, increased

Part of:
- SARS-CoV-2 infection leading to hyperinflammation (AOP 406)